AMP biosynthesis via salvage pathway in Paraburkholderia phymatum (strain DSM 17167 / CIP 108236 / LMG 21445 / STM815) (Burkholderia phymatum)

Class: Purine metabolism

Sub-pathway: AMP from ADP
Step 1 of 1: Adenylate kinase, gene adk (Bphy_0535), UniProt B2JDV1, EC 2.7.4.3
  AMP + ATP = 2 ADP [RHEA:12973]
  Location: Cytoplasm
  Evidence for the pathway: by sequence model

Sub-pathway: AMP from adenine
Step 1 of 1: Adenine phosphoribosyltransferase, gene apt (Bphy_0333), UniProt B2JCQ7, EC 2.4.2.7
  AMP + diphosphate = 5-phospho-alpha-D-ribose 1-diphosphate + adenine [RHEA:16609]
  Location: Cytoplasm
  Function: Catalyzes a salvage reaction resulting in the formation of AMP, that is energically less costly than de novo synthesis.
  Evidence for the pathway: by sequence model
